thiazolyl blue
Homo sapiens, Comparative Toxicogenomics Database, MeSH C022616

Thiazolyl blue results in increased activity of protein:
- CASP3, CASP8 (PMID 22401948)

Thiazolyl blue results in decreased activity of protein:
- ABCB1 (PMID 15451006)

Interactions in context:
- NQO2 protein results in increased reduction of thiazolyl blue (PMID 29281794)
- Resveratrol inhibits the reaction [NQO2 protein results in increased reduction of thiazolyl blue] (PMID 29281794)
- Tacrine inhibits the reaction [NQO2 protein results in increased reduction of thiazolyl blue] (PMID 29281794)
